MNXR170851: reaction in the MetaNetX namespace

Reaction: an acyl-3-O-(beta-D-galactosyl)-sn-glycerol (MNXM1089470) + H2O (WATER) = 3-beta-D-galactosyl-sn-glycerol (MNXM1105770) + a fatty acid (MNXM1371144)
Not balanced or not checked.

The same reaction in each source database:
- Rhea 57088: an acyl-3-O-(beta-D-galactosyl)-sn-glycerol + H2O = 3-beta-D-galactosyl-sn-glycerol + a fatty acid + H(+)
